# References for The Glycan Glucosyl Transferase (OpgH) Family (TC 4.D.3)

Bashline, L., S. Li, and Y. Gu. (2014). The trafficking of the cellulose synthase complex in higher plants. Ann Bot 114: 1059-1067.
Dimitroff, G., A. Little, J. Lahnstein, J.G. Schwerdt, V. Srivastava, V. Bulone, R.A. Burton, and G.B. Fincher. (2016). (1,3;1,4)-β-Glucan Biosynthesis by the CSLF6 Enzyme: Position and Flexibility of Catalytic Residues Influence Product Fine Structure. Biochemistry 55: 2054-2061.
Hill, N.S., P.J. Buske, Y. Shi, and P.A. Levin. (2013). A moonlighting enzyme links Escherichia coli cell size with central metabolism. PLoS Genet 9: e1003663.
Jobling, S.A. (2015). Membrane pore architecture of the CslF6 protein controls (1-3,1-4)-β-glucan structure. Sci Adv 1: e1500069.
Kumar, M., R. Wightman, I. Atanassov, A. Gupta, C.H. Hurst, P.A. Hemsley, and S. Turner. (2016). S-Acylation of the cellulose synthase complex is essential for its plasma membrane localization. Science 353: 166-169.
Morgan, J.L., J. Strumillo, and J. Zimmer. (2013). Crystallographic snapshot of cellulose synthesis and membrane translocation. Nature 493: 181-186.
Morgan, J.L., J.T. McNamara, M. Fischer, J. Rich, H.M. Chen, S.G. Withers, and J. Zimmer. (2016). Observing cellulose biosynthesis and membrane translocation in crystallo. Nature. [Epub: Ahead of Print]
Purushotham, P., R. Ho, L. Yu, G.B. Fincher, V. Bulone, and J. Zimmer. (2022). Mechanism of mixed-linkage glucan biosynthesis by barley cellulose synthase-like CslF6 (1,3;1,4)-β-glucan synthase. Sci Adv 8: eadd1596.
Purushotham, P., S.H. Cho, S.M. Díaz-Moreno, M. Kumar, B.T. Nixon, V. Bulone, and J. Zimmer. (2016). A single heterologously expressed plant cellulose synthase isoform is sufficient for cellulose microfibril formation in vitro. Proc. Natl. Acad. Sci. USA 113: 11360-11365.
Verma, P., A.L. Kwansa, R. Ho, Y.G. Yingling, and J. Zimmer. (2023). Insights into substrate coordination and glycosyl transfer of poplar cellulose synthase-8. bioRxiv.
Verma, P., A.L. Kwansa, R. Ho, Y.G. Yingling, and J. Zimmer. (2023). Insights into substrate coordination and glycosyl transfer of poplar cellulose synthase-8. Structure. [Epub: Ahead of Print]
Watanabe, Y., M.J. Meents, L.M. McDonnell, S. Barkwill, A. Sampathkumar, H.N. Cartwright, T. Demura, D.W. Ehrhardt, A.L. Samuels, and S.D. Mansfield. (2015). Visualization of cellulose synthases in Arabidopsis secondary cell walls. Science 350: 198-203.
Zhang, L. and T.F. Mah. (2008). Involvement of a novel efflux system in biofilm-specific resistance to antibiotics. J. Bacteriol. 190: 4447-4452.
Zhang, X., Y. Xue, Z. Guan, C. Zhou, Y. Nie, S. Men, Q. Wang, C. Shen, D. Zhang, S. Jin, L. Tu, P. Yin, and X. Zhang. (2021). Structural insights into homotrimeric assembly of cellulose synthase CesA7 from Gossypium hirsutum. Plant Biotechnol J. [Epub: Ahead of Print]